Caption: Mammalian target of rapamycin signaling pathway. Branched-chain amino acids (BCAA) promotes albumin synthesis through activation of the mammalian target of rapamycin (mTOR) signal transduaction system. mTOR complex 1 (mTORC1) is composed of mTOR, Raptor, LST8, PRAS40 and Deptor. Raptor: Regulatory-associated protein of mTOR; LST8: Mammalian lethal with SEC13 protein 8; PRAS40: Protein-rich Akt subsrtrate of 40 kDa; Deptor; DEP domain-containing mTOR-interacting protein; eIF-4E: Eukaryotic translation initiation factor 4E; 4E BP1: Eukaryotic translation initiation factor 4E binding protein 1.
Paper: Impairment of innate immune responses in cirrhotic patients and treatment by branched-chain amino acids. Ikuo Nakamura. World J Gastroenterol. 2014 Jun 21;20(23):7298-7305. PMC4064075, F1
Pathway figure: Mammalian target of rapamycin signaling pathway
